Ortholog: secretin
KEGG ortholog K05263
Symbol: SCT

## Pathways
Neuroactive ligand-receptor interaction (map04080)
Pancreatic secretion (map04972)
Bile secretion (map04976)

## Functional classification
KEGG Orthology (KO) > Brite Hierarchies > Protein families: signaling and cellular processes > Cytokines and neuropeptides
Cytokines and neuropeptides > Neuropeptides > GPCR binding

## Genes in model organisms
Homo sapiens (human): SCT
Mus musculus (house mouse): Sct
Rattus norvegicus (rat): Sct

## References
Chu JY et al. Secretin: a pleiotrophic hormone. Ann N Y Acad Sci 1070:27-50 (2006) doi:10.1196/annals.1317.013
